MNXR167675: reaction in the MetaNetX namespace

Reaction: (7Z,10Z,13Z,16Z)-docosatetraenoyl-CoA + AH2 + O2 = (4Z,7Z,10Z,13Z,16Z)-docosapentaenoyl-CoA + A + 2 H2O
Not balanced or not checked.

The same reaction in each source database:
- Rhea 39655: (7Z,10Z,13Z,16Z)-docosatetraenoyl-CoA + AH2 + O2 = (4Z,7Z,10Z,13Z,16Z)-docosapentaenoyl-CoA + A + 2 H2O
